Organism: Homo sapiens
Source: CellChatDB v2

Ligand -> receptor pairs (+ joins subunits):
- T3 (made or released through DIO3+TG) -> THRA (non-protein signaling)
- T3 (made or released through DIO3+TG) -> THRB (non-protein signaling)

Ligand-side genes: DIO3 (Thyroxine 5-deiodinase); TG (Thyroglobulin)
Receptor genes: THRA (Thyroid hormone receptor alpha); THRB (Thyroid hormone receptor beta)

Signalling family: Triiodothyronine signalling